Organism: Homo sapiens

Regulation collected from pathway and interaction resources:
1. Transcription factors without a cited paper, each regulates transcription of [this gene product]: E2F1 [PAZAR, RegNetwork, TRED, DoRothEA confidence A]

Intercellular roles and location: intracellular, receptor

Target: MPST
Identifier: P25325
Protein name: 3-mercaptopyruvate sulfurtransferase